MNXR114350: reaction in the MetaNetX namespace

Reaction: dTDP-3-N,N-dimethylamino-4-oxo-2,3,6-trideoxy-L-allose (MNXM1100561) = dTDP-L-megosamine (MNXM6262)
Not balanced or not checked.
Compounds:
- dTDP-3-N,N-dimethylamino-4-oxo-2,3,6-trideoxy-L-allose (MNXM1100561; keggC:C21074), C18H29N3O13P2, charge 0, SMILES CC1=CN([C@H]2C[C@H](O)[C@@H](COP(=O)(O)OP(=O)(O)O[C@@H]3C[C@@H](N(C)C)C(=O)[C@H](C)O3)O2)C(=O)NC1=O
- dTDP-L-megosamine (MNXM6262; chebi:29730), C18H31N3O13P2, charge 0, SMILES CC1=CN([C@H]2C[C@H](O)[C@@H](COP(=O)(O)OP(=O)(O)O[C@@H]3C[C@@H](N(C)C)[C@@H](O)[C@H](C)O3)O2)C(=O)NC1=O

The same reaction in each source database:
- KEGG R11047: dTDP-3-N,N-dimethylamino-4-oxo-2,3,6-trideoxy-L-allose <=> dTDP-L-megosamine
